# Nicotine + 2 Ferricytochrome c + H2O <=> Pseudooxynicotine + 2 Ferrocytochrome c + 2 H+
KEGG reaction R11177

Equation:
Nicotine + 2 Ferricytochrome c + H2O <=> Pseudooxynicotine + 2 Ferrocytochrome c + 2 H+

Compounds:
- H2O (C00001, H2O)
- H+ (C00080, H)
- Ferricytochrome c (C00125, C42H44FeN8O8S2R4)
- Ferrocytochrome c (C00126, C42H44FeN8O8S2R4)
- Nicotine (C00745, C10H14N2)
- Pseudooxynicotine (C20361, C10H14N2O)

Orthologs:
- nicotine dehydrogenase (nox, nicA2, K20169)
- nicotine oxidoreductase (nicA1, K20170)

Comment:
- two-step reaction (see R11175+R11176)
- nicotine dehydrogenase
